Organism: Homo sapiens
Source: UniProt keyword, keyword

Members (33):
2, ABO, ACHE, ACKR1, AQP1, AQP3, ART4, B3GALNT1, BCAM, BSG, C4A, C4B, CD151, CD44, CD55, CR1, ERMAP, FUT1, FUT2, FUT3, GYPA, GYPB, GYPC, ICAM4, KEL, PIEZO1, RHCE, RHD, SLC14A1, SLC4A1, SMIM1, XG, XK

Category: Blood group antigen